Candidate Homo sapiens genes, from OCR of the figure and alias matching: OGT, GFPT1

Caption: Only a small fraction of the glucose (2-5%) enters the HBP, which starts with the conversion of the glycolytic metabolite fructose-6-phosphate and glutamine to glucosamine-6-phosphate and glutamate by the rate-limiting enzyme GFA. The end product of HBP is UDP-N-acetylglucosamine, which is used by OGT as substrate to modify proteins by O-GlcNAc linkages. This modification is reversible, and proteins are deglycosylated by the O-GlcNAcase (OGA).
Paper: Modulation of transcription factor function by O-GlcNAc modification. Sabire Özcan, et al. Biochim Biophys Acta. ;1799(5-6):353-364. PMC2881704, F1
Pathway figure: Modulation of transcription factor function by O-GlcNAc modification
